Relations of Homo sapiens LINC02675 in Comparative Toxicogenomics Database, through Pathway Commons

LINC02675 is affected by birabresib [PMID 35486664].